# exophilin-5
KEGG ortholog K22236
Symbol: EXPH5

[Diseases]
  Epidermolysis bullosa simplex (H00584)

[Functional classification]
  KEGG Orthology (KO) > Brite Hierarchies > Protein families: genetic information processing > Membrane trafficking
  Membrane trafficking > Exocytosis > Small GTPases and associated proteins > Rab associated proteins

[Genes in model organisms]
  Homo sapiens (human): EXPH5
  Mus musculus (house mouse): Exph5
  Rattus norvegicus (rat): Exph5

[Cross-references]
  GO: 0017137

[References]
  Nagashima K et al. Melanophilin directly links Rab27a and myosin Va through its distinct coiled-coil regions. FEBS Lett 517:233-8 (2002) doi:10.1016/S0014-5793(02)02634-0
